RHEA:25645: (+)-pulegone reductase

Enzyme classification: EC 1.3.1.81, (+)-pulegone reductase
Equation: (2R,5R)-isomenthone + NADP(+) = (R)-pulegone + NADPH + H(+)
Participants:
- (2R,5R)-isomenthone [(+)-isomenthone]: CHEBI:36492; formula C10H18O, charge 0; SMILES CC(C)[C@H]1CC[C@@H](C)CC1=O
- NADP(+) [NADP(3−)]: CHEBI:58349; formula C21H25N7O17P3, charge -3; SMILES NC(=O)c1ccc[n+]([C@@H]2O[C@H](COP(=O)([O-])OP(=O)([O-])OC[C@H]3O[C@@H](n4cnc5c(N)ncnc54)[C@H](OP(=O)([O-])[O-])[C@@H]3O)[C@@H](O)[C@H]2O)c1
- (R)-pulegone [(+)-pulegone]: CHEBI:35596; formula C10H16O, charge 0; SMILES CC(C)=C1CC[C@@H](C)CC1=O
- NADPH [NADPH(4−)]: CHEBI:57783; formula C21H26N7O17P3, charge -4; SMILES NC(=O)C1=CN([C@@H]2O[C@H](COP(=O)([O-])OP(=O)([O-])OC[C@H]3O[C@@H](n4cnc5c(N)ncnc54)[C@H](OP(=O)([O-])[O-])[C@@H]3O)[C@@H](O)[C@H]2O)C=CC1
- H(+) [hydron]: CHEBI:15378; formula H, charge 1; SMILES [H+]
Reaction SMILES (left to right): CC(C)[C@H]1CC[C@@H](C)CC1=O.NC(=O)C1=CC=C[N+]([C@@H]2O[C@H](COP(=O)([O-])OP(=O)([O-])OC[C@H]3O[C@@H](N4C=NC5=C4N=CN=C5N)[C@H](OP(=O)([O-])[O-])[C@@H]3O)[C@@H](O)[C@H]2O)=C1>>CC(C)=C1CC[C@@H](C)CC1=O.NC(=O)C1=CN([C@@H]2O[C@H](COP(=O)([O-])OP(=O)([O-])OC[C@H]3O[C@@H](N4C=NC5=C4N=CN=C5N)[C@H](OP(=O)([O-])[O-])[C@@H]3O)[C@@H](O)[C@H]2O)C=CC1.[H+]
Status: approved, chemically balanced.
Gene Ontology function: GO:0052579 (+)-pulegone reductase (NADP+) activity
Cross-references: MetaCyc RXN-5164; KEGG R06420

Enzymes curated in Swiss-Prot (1 proteins, 1 organisms):
- Mentha piperita (Peppermint) (Mentha aquatica x Mentha spicata): (+)-pulegone reductase (Q6WAU0; experimental; PMID:13679086)

Literature: PMID:15542490, PMID:13679086
